MNXR185357: reaction in the MetaNetX namespace

Reaction: (22S)-22-hydroxycholestanol + Flavin + H2O = Reduced flavin + O2 + epidihydrocholesterin
Not balanced or not checked.
Compounds:
- (22S)-22-hydroxycholestanol (MNXM13510; metacycM:CPD-7192), C27H48O2, charge 0, SMILES CC(C)CC[C@H](O)[C@@H](C)[C@H]1CC[C@H]2[C@@H]3CC[C@H]4C[C@H](O)CC[C@]4(C)[C@H]3CC[C@]12C
- Flavin (MNXM729101; seedM:cpd11630), C12H9N4O2*, charge 0, SMILES [*]N1C2=CC(C)=C(C)C=C2N=C2C(=O)NC(=O)N=C21
- H2O (WATER; mnx:WATER), H2O, charge 0, SMILES [H]O[H]
- Reduced flavin (MNXM728242; seedM:cpd21035), C12H11N4O2*, charge 0, SMILES [*]N1C2=CC(C)=C(C)C=C2NC2C(=O)NC(=O)N=C21
- O2 (MNXM735438; chebi:15379), O2, charge 0, SMILES O=O
- epidihydrocholesterin (MNXM737274; chebi:31542), C27H48O, charge 0, SMILES CC(C)CCC[C@@H](C)[C@H]1CC[C@H]2[C@@H]3CC[C@H]4C[C@H](O)CC[C@]4(C)[C@H]3CC[C@]12C

The same reaction in each source database:
- ModelSEED rxn43760: O2 + Reduced flavin + cholestanol = H2O + H+ + Flavin + (22alpha)-hydroxy-cholestanol
